Organism: Escherichia coli K-12 MG1655
Source: EcoCyc 27.1

Reaction steps:
1. ATP + 5-phospho-α-D-ribose 1-diphosphate <=> 1-(5-phospho-β-D-ribosyl)-ATP + diphosphate (EC 2.4.2.17)
   enzyme: ATP phosphoribosyltransferase, encoded by hisG (b2019); inhibited by AMP (competitive), L-histidine (allosteric), 2,4-dinitrophenol (competitive); Km ATP 800 µM, 5-phospho-α-D-ribose 1-diphosphate 110 µM; evidence: experimental, PMID 165751, 1190438, 358336, 5324392, 4881060, 4909873, 4378091, 1204631, 781521, 60234. Note: This reaction is reversible in vitro [PMID 4909873, 781521].  Dinitrophenol and AMP are both competitive inhibitors with respect to ATP [PMID 781521, 1204631].
2. 1-(5-phospho-β-D-ribosyl)-ATP + H2O => 1-(5-phospho-β-D-ribosyl)-AMP + diphosphate + H+ (EC 3.6.1.31)
   enzyme: phosphoribosyl-ATP pyrophosphatase, encoded by hisI (b2026); evidence: experimental, PMID 7037745, 14342333
3. 1-(5-phospho-β-D-ribosyl)-AMP + H2O => 1-(5-phospho-β-D-ribosyl)-5-[(5-phosphoribosylamino)methylideneamino]imidazole-4-carboxamide (EC 3.5.4.19)
   enzyme: phosphoribosyl-AMP cyclohydrolase, encoded by hisI (b2026); evidence: computational, PMID 3018428
4. 1-(5-phospho-β-D-ribosyl)-5-[(5-phosphoribosylamino)methylideneamino]imidazole-4-carboxamide => phosphoribulosylformimino-AICAR-P (EC 5.3.1.16)
   enzyme: 1-(5-phosphoribosyl)-5-[(5-phosphoribosylamino)methylideneamino]imidazole-4-carboxamide isomerase, encoded by hisA (b2024); evidence: experimental, PMID 12356303, 5324449
5. phosphoribulosylformimino-AICAR-P + L-glutamine => H+ + L-glutamate + D-erythro-imidazole-glycerol-phosphate + 5-amino-1-(5-phospho-D-ribosyl)imidazole-4-carboxamide (EC 4.3.2.10)
   enzyme: imidazole glycerol phosphate synthase, encoded by hisF (b2025) + hisH (b2023); inhibited by Mg2+, Mn2+; Km phosphoribulosylformimino-AICAR-P 28.1 µM, L-glutamine 240 µM; evidence: experimental, PMID 8494895. Note: The kM for ammonia in the variant reaction catalyzed by isolated HisF is 17 mM [PMID 8494895].
6. D-erythro-imidazole-glycerol-phosphate => imidazole acetol-phosphate + H2O (EC 4.2.1.19)
   enzyme: imidazoleglycerol-phosphate dehydratase, encoded by hisB (b2022); cofactors: Mg2+; inhibited by Zn2+, 3-amino-1,2,4-triazole (competitive), phosphate (competitive); evidence: experimental. Note: The abbreviation IGP is used commonly for imidazoleglycerol-phosphate. This is not to be confused with the IGP of the tryptophan pathway in which IGP signifies indole glycerol-phosphate.
7. imidazole acetol-phosphate + L-glutamate <=> L-histidinol-phosphate + 2-oxoglutarate (EC 2.6.1.9)
   enzyme: histidinol-phosphate aminotransferase, encoded by hisC (b2021); evidence: experimental, PMID 2999081
8. L-histidinol-phosphate + H2O => histidinol + phosphate (EC 3.1.3.15; location: periplasmic space (sensu Gram-negative Bacteria), cytosol)
   enzyme: L-histidinol-phosphate phosphatase, encoded by phoA (b0383); evidence: experimental, PMID 13906598
   enzyme: histidinol-phosphatase, encoded by hisB (b2022); cofactors: Mg2+; inhibited by L-histidine (competitive), histidinol (competitive); evidence: experimental, PMID 6284708
9. histidinol + NAD+ <=> H+ + histidinal + NADH (EC 1.1.1.23)
   part of the overall reaction histidinol + 2 NAD+ + H2O => L-histidine + 2 NADH + 3 H+
   enzyme: histidinol dehydrogenase, encoded by hisD (b2020); cofactors: Mn2+; Km histidinol 14 µM, NAD+ 570 µM; evidence: experimental, PMID 7042909
10. histidinal + NAD+ + H2O => 2 H+ + L-histidine + NADH (EC 1.1.1.23)
   part of the overall reaction histidinol + 2 NAD+ + H2O => L-histidine + 2 NADH + 3 H+
   enzyme: histidinol dehydrogenase, encoded by hisD (b2020); cofactors: Mn2+; Km histidinol 14 µM, NAD+ 570 µM; evidence: experimental, PMID 7042909

Genes (9): hisG, hisI, hisA, hisF, hisH, hisB, hisC, phoA, hisD

The pathway described above is: L-histidine biosynthesis

Identifier: HISTSYN-PWY
Pathway class: Histidine Biosynthesis
Part of: superpathway of histidine, purine, and pyrimidine biosynthesis
Linked pathways: 5-phospho-α-D-ribose 1-diphosphate -> PRPP biosynthesis; 5-amino-1-(5-phospho-D-ribosyl)imidazole-4-carboxamide -> inosine-5'-phosphate biosynthesis I
Evidence: experimental

Summary:
The pathway of histidine biosynthesis comprises ten reactions carried out by nine enzymes coded for by eight genes. There are nine free and one enzyme-bound intermediate. This complexity derives from the existence of three bifunctional proteins in the pathway as well as one holoenzyme composed of two separate gene products.

The overall regulation of the pathway stems from feedback inhibition of the first pathway step by the final product of the pathway, L-histidine.

The histidine biosynthesis pathway shares metabolites with the purine and nucleotide biosynthesis pathways. This affords the opportunity to connect synthesis of amino acids with the synthesis of nucleotides. The common metabolites are PRPP (which is also fundamental to intermediate metabolism), and 5-aminoimidazole-4-carboxamide ribonucleotide (AICAR).
